# C8y-C8y:C6a+*-*+O1a:C8x+C8y-C8x+C8y
KEGG reaction class RC00389 (atom-type changes at the reaction centre, the different atoms and the matched atoms)

## Substrate-product pairs
* Naphthalene-1,2-diol / 1-Hydroxy-2-naphthoate
* Pyocyanine / 5-Methylphenazine-1-carboxylate
* 4-Hydroxymethylsalicylate / 4-Hydroxymethylcatechol
* Phenazine-1-carboxylate / 1-Hydroxyphenazine
* 3,4-Dihydroxybenzoate / 4-Hydroxyisophthalate
* 3-Hydroxy-2-naphthoate / 2,3-Dihydroxynaphthalene
* Catechol / Salicylate
* 4-Methylcatechol / 4-Methylsalicylate
* 2,3-Dihydroxytoluene / 3-Methylsalicylate

## Reactions
* 1-Hydroxy-2-naphthoate + NADH + H+ + Oxygen <=> Naphthalene-1,2-diol + CO2 + NAD+ + H2O (R05632)
* 5-Methylphenazine-1-carboxylate + NADH + Oxygen <=> Pyocyanine + NAD+ + CO2 + H2O (R11346)
* 4-Hydroxymethylsalicylate + Oxygen + NADH + H+ <=> 4-Hydroxymethylcatechol + NAD+ + H2O + CO2 (R06936)
* Phenazine-1-carboxylate + NADH + Oxygen + H+ <=> 1-Hydroxyphenazine + NAD+ + CO2 + H2O (R11578)
* 1-Hydroxy-2-naphthoate + NADPH + H+ + Oxygen <=> Naphthalene-1,2-diol + NADP+ + H2O + CO2 (R09818)
* 4-Hydroxyisophthalate + Oxygen + NADH + H+ <=> 3,4-Dihydroxybenzoate + H2O + NAD+ + CO2 (R11197)
* 3-Hydroxy-2-naphthoate <=> 2,3-Dihydroxynaphthalene (R07696)
* Salicylate + Oxygen + NADH + H+ <=> Catechol + CO2 + NAD+ + H2O (R00818)
* 4-Methylsalicylate + Oxygen + NADH + H+ <=> 4-Methylcatechol + NAD+ + H2O + CO2 (R06939)
* 3-Methylsalicylate + Oxygen + NADH + H+ <=> 2,3-Dihydroxytoluene + NAD+ + CO2 + H2O (R06915)
* 4-Hydroxyisophthalate + Oxygen + NADPH + H+ <=> 3,4-Dihydroxybenzoate + H2O + NADP+ + CO2 (R11198)

## Pathways
* Phenazine biosynthesis (rn00405)
* Dioxin degradation (rn00621)
* Toluene degradation (rn00623)
* Polycyclic aromatic hydrocarbon degradation (rn00624)
* Naphthalene degradation (rn00626)
* Metabolic pathways (rn01100)
* Biosynthesis of secondary metabolites (rn01110)
* Microbial metabolism in diverse environments (rn01120)
* Degradation of aromatic compounds (rn01220)

## Orthologs
* salicylate hydroxylase [EC:1.14.13.1] (K00480)
* 4-hydroxyisophthalate hydroxylase (K20218)
* 5-methylphenazine-1-carboxylate 1-monooxygenase [EC:1.14.13.218] (K20940)
